Pathway: L-valine biosynthesis
Organism: Thioalkalivibrio sulfidiphilus (strain HL-EbGR7)

Class: Amino-acid biosynthesis

Sub-pathway: L-valine from pyruvate
Step 2 of 4: Ketol-acid reductoisomerase (NADP(+)), gene ilvC (Tgr7_2156), UniProt B8GUB6, EC 1.1.1.86
  (2R)-2,3-dihydroxy-3-methylbutanoate + NADP(+) = (2S)-2-acetolactate + NADPH + H(+) [RHEA:22068]
  (2R,3R)-2,3-dihydroxy-3-methylpentanoate + NADP(+) = (S)-2-ethyl-2-hydroxy-3-oxobutanoate + NADPH + H(+) [RHEA:13493]
  Cofactors: Mg(2+)
  Function: Involved in the biosynthesis of branched-chain amino acids (BCAA). Catalyzes an alkyl-migration followed by a ketol-acid reduction of (S)-2-acetolactate (S2AL) to yield (R)-2,3-dihydroxy-isovalerate. In the isomerase reaction, S2AL is rearranged via a Mg-dependent methyl migration to produce 3-hydroxy-3-methyl-2-ketobutyrate (HMKB). In the reductase reaction, this 2-ketoacid undergoes a metal-dependent reduction by NADPH to yield (R)-2,3-dihydroxy-isovalerate.
  Evidence for the pathway: by sequence model
